Regulon: NsrR regulon
Organism: Vibrio salmonicida LFI1238
Source: RegPrecise 3
Regulator type: Transcription factor
Regulation mode: repressor
Size: 4 genes in 4 operons
Method: comparative genomics reconstruction; positions are relative to the first gene's start codon
Biological process: Nitrosative stress response
Effector: Nitric oxide
Regulator family: Rrf2
Regulator locus tag: VSAL_I2769
Regulog: NsrR - Vibrionales

Regulated operons:
- nsrR. Sites: GTTGTATTTATAATGTATG at -92 (score 5.3); GTTGTATCTAAAATATATC at -67 (score 5). Genes: nsrR (VSAL_I2769): Nitrite-sensitive transcriptional repressor NsrR.
- nnrS. Site: CATGCATAAAAAATACATG at -78 (score 5.7). Genes: nnrS (VSAL_II0720): NnrS protein involved in response to NO.
- aox. Site: GTTGTATTTTAAATGCAAC at -39 (score 5.4). Genes: aox (VSAL_I0677): Alternative oxidase 2, mitochondrial precursor (EC 1.-.-.-).
- hmp. Sites: GATATATTTTAGATACAAC at -86 (score 5); CATACATTATAAATACAAC at -61 (score 5.3). Genes: hmp (VSAL_I2770): Flavohemoprotein (Hemoglobin-like protein) (Flavohemoglobin) (Nitric oxide dioxygenase) (EC 1.14.12.17).
